# IL23R
Organism: Homo sapiens

Complexes listed under this subunit:
- IL23R x4 [PDB; PDB:9mfg]
- IL12B, IL23R, IL23A [PDB; PDB:5mzv]